A human gene variant entry

Variations
  mutations; OmimVar: 600985

Networks
  Integrin signaling (nt06548)

Diseases
  Ehlers-Danlos syndrome (H00802)

This variant is TNXB mutation.
KEGG variant 7148v1, Homo sapiens
Type: Loss of function
Gene: TNXB  tenascin-X isoform 3 precursor

References
  Santoreneos R et al. Recurrent pneumothorax in a case of tenascin-X deficient Ehlers-Danlos syndrome: Broadening the phenotypic spectrum. Am J Med Genet A 188:1583-1588 (2022) PMID:35128805
